Reaction: diphosphate (MNXM11) + Lupiwighteone (MNXM19111) = dimethylallyl diphosphate (MNXM132) + genistein (MNXM1476) + H(+) (MNXM1)
Mass and charge balanced.
Compounds:
- diphosphate (MNXM11; chebi:33019), HO7P2, charge -3, SMILES [H]OP(=O)([O-])OP(=O)([O-])[O-]
- Lupiwighteone (MNXM19111; chebi:185842), C20H18O5, charge 0, SMILES CC(C)=CCC1=C2OC=C(C3=CC=C(O)C=C3)C(=O)C2=C(O)C=C1O
- dimethylallyl diphosphate (MNXM132; chebi:57623), C5H9O7P2, charge -3, SMILES CC(C)=CCOP(=O)([O-])OP(=O)([O-])[O-]
- genistein (MNXM1476; chebi:74224), C15H9O5, charge -1, SMILES O=C1C(C2=CC=C(O)C=C2)=COC2=C1C(O)=CC([O-])=C2
- H(+) (MNXM1; mnx:PROTON), H, charge 1, SMILES [H+]

The same reaction in each source database:
- MetaCyc: genistein + prenyl diphosphate => lupiwighteone + diphosphate
- ModelSEED: DMAPP + Genistein = PPi + H+ + 8-prenyl-5,7,4'-trihydroxyisoflavone

Names: RXN-7781.c; RXN-7781.d; dimethylallyltranstransferase
EC numbers: 2.5.1; 2.5.1.-; 2.5.1.1 (dimethylallyltranstransferase)
Source identifiers: MetaCyc RXN-7781, ModelSEED rxn24438, ModelSEED rxn28368
MetaNetX MNXR122032
